Possible Homo sapiens genes, matched automatically to the figure's text: ASIP, AGRP, MC3R, MC2R, TGFB2, KNG1

Caption: Gene network. Gene network showing the interaction of the orthologous genes pomc-a and pomc-b obtained by GeneMANIA. Genes having physiological interactions either with pomc-a or pomc-b were used to create GeneMania network. Input genes are indicated with stripes and are either of black, red or blue color. Intermediate genes added by the tool are illustrated in grey circles. Colored genes denote functions associated by the tools: blue = “G-protein coupled receptor signaling pathway”; red = “G-protein coupled peptide receptor activity”. Edge colors indicate the type of interaction: shared protein domains (green), co-expressed genes (violet) and physical interactions (pink) are shown
Paper: Transcriptomic changes in relation to early-life events in the gilthead sea bream (Sparus aurata). E. Sarropoulou, et al. BMC Genomics. 2016;17:506. PMC4962366, F8
Pathway figure: Gene network
